MNXR106063: Resistance-Nodulation-Cell Division (RND)

Reaction: hydrogencarbonate (MNXM1094693) [side 1] + Glutathionyl-leuc4 (MNXM162246) [side 1] + lithocholate (MNXM741060) [side 2] = hydrogencarbonate (MNXM1094693) [side 2] + Glutathionyl-leuc4 (MNXM162246) [side 2] + lithocholate (MNXM741060) [side 1]
Mass and charge balanced. Transport between compartments.
Compounds:
- hydrogencarbonate (MNXM1094693; chebi:17544), CHO3, charge -1, SMILES [H]OC(=O)[O-]
- Glutathionyl-leuc4 (MNXM162246; biggM:HC02199)
- lithocholate (MNXM741060; chebi:29744), C24H39O3, charge -1, SMILES C[C@H](CCC(=O)[O-])[C@H]1CC[C@H]2[C@@H]3CC[C@@H]4C[C@H](O)CC[C@]4(C)[C@H]3CC[C@]12C
EC numbers: 2.A.60.1.14

The same reaction in each source database:
- BiGG r2166 (Resistance-Nodulation-Cell Division (RND)): Bicarbonate [extracellular] + Lithocholate [cytosol] + Glutathionyl-leuc4 [extracellular] = Bicarbonate [cytosol] + Lithocholate [extracellular] + Glutathionyl-leuc4 [cytosol]
